CHL2-BMP2-TSG complex

Organism: Homo sapiens

Subunits:
Bone morphogenetic protein 2 (BMP2, UniProt P12643). Induces cartilage and bone formation
Chordin-like protein 2 (CHRDL2, UniProt Q6WN34). May inhibit BMPs activity by blocking their interaction with their receptors. Has a negative regulator effect on the cartilage formation/regeneration from immature mesenchymal cells, by preventing or reducing the rate of matrix accumulation (By similarity). Implicated in tumor angiogenesis. May play a role during myoblast and osteoblast differentiation, and maturation.
Twisted gastrulation protein homolog 1 (TWSG1, UniProt Q9GZX9). May be involved in dorsoventral axis formation. Seems to antagonize BMP signaling by forming ternary complexes with CHRD and BMPs, thereby preventing BMPs from binding to their receptors. In addition to the anti-BMP function, also has pro-BMP activity, partly mediated by cleavage and degradation of CHRD, which releases BMPs from ternary complexes. May be an important modulator of BMP-regulated cartilage development and chondrocyte differentiation. May play a role in thymocyte development (By similarity).